Organism: Homo sapiens
Category: Metabolite Pathway / Drug Action

## Summary
Gliclazide is an antihyperglycemic agent from the sulfonylurea class. It is used to treat hyperglycemia in patients with type 2 diabetes mellitus (non-insulin-dependent diabetes mellitus (NIDDM)). Gliclazide binds to the β cells of the islets of Langerhans in the pancreas, specifically binding to the sulfonylurea receptor (SUR1). This binding subsequently blocks the ATP-sensitive potassium channels. The binding results in the closure of the potassium channels and leads to a resulting decrease in potassium efflux. This leads to the depolarization of the β cells (more positive ions in the cell). The depolarization opens the voltage-dependent calcium channels in the β cell resulting in calmodulin activation, which in turn leads to the exocytosis of insulin-containing granules.

## Proteins
ATP-binding cassette sub-family C member 8 (ABCC8, Q09428); Voltage-dependent P/Q-type calcium channel subunit alpha-1A (CACNA1A, O00555); Voltage-dependent L-type calcium channel subunit beta-1 (CACNB1, Q02641); Voltage-dependent calcium channel subunit alpha-2/delta-2 (CACNA2D2, Q9NY47); Solute carrier family 2, facilitated glucose transporter member 2 (SLC2A2, P11168); Insulin (INS, P01308)

## Compounds and other labels in the diagram
Adenosine triphosphate; Calcium; Conformational Change; D-Glucose; Gliclazide; Glucose; Insulin; Potassium

## References
PMID 29126136, PMID 11078468, PMID 11078469, PMID 11574406, PMID 12126787, PMID 2106423, PMID 21671119, PMID 16554811, PMID 7716548, PMID 11176968, PMID 10049321, PMID 8898206, PMID 1385409, PMID 1309651, PMID 7916667, PMID 9880589, PMID 10766861, PMID 10762351, PMID 3399500

Pathway: Gliclazide Action Pathway (New) (SMP0126302)